ARL6IP6 (Homo sapiens): relations recorded in Comparative Toxicogenomics Database
Gene-to-gene relations here were derived automatically, often by joining two papers through a shared chemical. They need not mean that one gene acts on the other.

ARL6IP6 has its expression controlled by NOG [PMID 27188386].
ARL6IP6 has its state changed by AQP7 [PMID 11972053, 32406909]; AQP9 [PMID 11972053, 19341753, 32406909]; AS3MT [PMID 28537708, 32406909]; CTSL [PMID 23968587, 32406909]; GSTO1 [PMID 16930657, 32406909]; PNP [PMID 12928150, 19248796, 32406909]; SLCO1B1 [PMID 16479312, 32406909].
ARL6IP6 is affected by 17beta-estradiol [PMID 31614463]; 2,3,7,8-tetrachlorodibenzodioxine [PMID 21570461, 22574217]; FR900359 [PMID 37730182]; aflatoxin B1 [PMID 27153756]; arsenite(3-) [PMID 32406909]; benzo[a]pyrene [PMID 15034205, 21632981, 32234424]; bisphenol A [PMID 29275510, 31601247]; caffeine [PMID 35688186]; calcitriol [PMID 21592394]; copper(II) sulfate [PMID 19549813]; coumarin [PMID 35688186]; cyclosporin A [PMID 20106945, 25562108]; dorsomorphin [PMID 27188386]; formaldehyde [PMID 23649840]; fulvestrant [PMID 31601247]; paracetamol [PMID 21420995, 33387578]; perfluorooctanoic acid [PMID 26879310]; phenylmercury acetate [PMID 26272509, 27188386]; sodium arsenite [PMID 25879800]; testosterone [PMID 21592394]; urethane [PMID 28818685]; valproic acid [PMID 23179753, 29154799].
ARL6IP6 is in a complex with G3BP1.